SynGO synapse annotation of Sec22b
Organism: Rattus norvegicus
Type: Gene Ontology causal activity model
Rationale: Table I: Sec22-like 1 was identified by mass spec in purified SV fraction 24/10/2017 Pim - Protein named Sec22-like1 in Table 1.. Experimental description: Materials and Methods: SVs were purified from rat brain

Annotated activities:
1. activity of Sec22b [PMID 17110340]
   occurs in: synaptic vesicle (part of brain) [PMID 17110340]

Gene products: Sec22b